Drug: Oxiglutatione (JAN/INN)
KEGG drug D00031

Properties
- Formula: C20H32N6O12S2
- Exact mass: 612.1520
- Mol weight: 612.64

Efficacy
- Ocular tissue perfusion and lavage

Classification
- Therapeutic category of drugs in Japan > 1  Agents affecting nervous system and sensory organs > 13  Agents affecting sensory organs > 131  Ophthalmic agents > 1319  Others

Comment
- Same as: C00127
- Therapeutic category: 1319
- Product: D00031<JP>

Cross-references
- CAS: 27025-41-8
- PubChem: 7847099
- ChEBI: 17858
- PDB-CCD: GDS[PDBj]
- LigandBox: D00031
- J-GLOBAL: J415.688I
